Pathway figure: Prolactin Regulation of the Prostate Gland: A Female Player in a Male Game
Paper: Prolactin Regulation of the Prostate Gland: A Female Player in a Male Game. Vincent GOFFIN, et al. Nat Rev Urol. 2011 Oct 4;8(11):597-607. PMC6035044, F2
Automatic matches of the figure's words to Homo sapiens gene names (unchecked): JAK2, PRL, AR, CCND1
Automatic matches of the figure's words to Mus musculus gene names (unchecked): Jak2, Prl, Ar, Ccnd1

Caption: The Stat5a/b pathway (see Box 2 for explanations) appears to be the major, if not the only, signaling pathway triggered by the PrlR in mouse and human prostate epithelial cells. Physical interactions between Stat5 and AR have been documented, providing a mechanistic basis for crosstalk between these two pathways resulting in reciprocal synergistic effects. Various levels of inhibition of this signaling cascade are in development (represented in yellow), which involve targeting of PrlR activation (competitive PrlR antagonist), Jak2 activity/stability (Jak2 inhibitors), and Stat5 DNA binding/expression (Stat5 inhibitors).
